MNXR201220: reaction in the MetaNetX namespace

Reaction: N(6)-(2-hydroxyisobutanoyl)-L-lysyl-[protein] (MNXM1091189) + H2O (WATER) = L-lysyl-[protein] (MNXM1091310) + 2-hydroxy-2-methylpropanoate (MNXM35170)
Not balanced or not checked.
Compounds:
- N(6)-(2-hydroxyisobutanoyl)-L-lysyl-[protein] (MNXM1091189; rheaG:15921)
- H2O (WATER; mnx:WATER), H2O, charge 0, SMILES [H]O[H]
- L-lysyl-[protein] (MNXM1091310; rheaG:9752)
- 2-hydroxy-2-methylpropanoate (MNXM35170; chebi:19641), C4H7O3, charge -1, SMILES CC(C)(O)C(=O)[O-]

The same reaction in each source database:
- Rhea 69176: N(6)-(2-hydroxyisobutanoyl)-L-lysyl-[protein] + H2O = 2-hydroxy-2-methylpropanoate + L-lysyl-[protein]
